MNXR111143: lycopene hydro-lyase (1-hydroxy-1,2-dihydrolycopene-forming)

Reaction: Anhydrorhodovibrin (MNXM5620) + H2O (WATER) = Rhodovibrin (MNXM5919)
Mass and charge balanced.
Compounds:
- Anhydrorhodovibrin (MNXM5620; chebi:80148), C41H58O, charge 0, SMILES COC(C)(C)C/C=C/C(C)=C/C=C/C(C)=C/C=C/C(C)=C/C=C/C=C(C)/C=C/C=C(C)/C=C/C=C(\C)CCC=C(C)C
- H2O (WATER; mnx:WATER), H2O, charge 0, SMILES [H]O[H]
- Rhodovibrin (MNXM5919; chebi:80149), C41H60O2, charge 0, SMILES COC(C)(C)C/C=C/C(C)=C/C=C/C(C)=C/C=C/C(C)=C/C=C/C=C(C)/C=C/C=C(C)/C=C/C=C(\C)CCCC(C)(C)O
EC numbers: 4.2.1.131 (carotenoid 1,2-hydratase)

The same reaction in each source database:
- KEGG R07522 (lycopene hydro-lyase (1-hydroxy-1,2-dihydrolycopene-forming)): Anhydrorhodovibrin + H2O <=> Rhodovibrin
- MetaCyc RXN-11649: rhodovibrin <= anhydrorhodovibrin + H2O
- ModelSEED rxn07353 (lycopene hydro-lyase (1-hydroxy-1,2-dihydrolycopene-forming); R07522; anhydrorhodovibrin hydratase): H2O + Anhydrorhodovibrin = Rhodovibrin
